MNXR175567: METHCOCLTH-RXN.c

Reaction: (6S)-5,6,7,8-tetrahydrofolate (MNXM1103936) + a [methyl-Co(III) corrinoid Fe-S protein] (MNXM8875) = (6S)-5-methyl-5,6,7,8-tetrahydrofolate (MNXM1363963) + Corrinoid-Fe-S-proteins (MNXM506988)
Not balanced or not checked.
Compounds:
- (6S)-5,6,7,8-tetrahydrofolate (MNXM1103936; chebi:57453), C19H21N7O6, charge -2, SMILES NC1=NC2=C(N[C@@H](CNC3=CC=C(C(=O)N[C@@H](CCC(=O)[O-])C(=O)[O-])C=C3)CN2)C(=O)N1
- a [methyl-Co(III) corrinoid Fe-S protein] (MNXM8875; metacycM:Methylated-corrinoid-Fe-S-Proteins), C68H98CoN16O16P*2, charge 2, SMILES [*]N[C@@H](CC1=CNC=[NH+]1)C([*])=O.COC1=CC=C2C(=C1)[NH+]=CN2[C@H]1O[C@H](CO)[C@@H](OP(=O)([O-])O[C@H](C)CNC(=O)CC[C@@]2(C)C3=C(C)C4=[N+]5C(=CC6=[N+]7C(=C(C)C8=[N+]9[C@@](C)([C@@H]([C@@H]2CC(N)=O)N3[Co-2]579C)[C@@](C)(CC(N)=O)[C@@H]8CCC(N)=O)[C@@](C)(CC(N)=O)[C@@H]6CCC(N)=O)C(C)(C)[C@@H]4CCC(N)=O)[C@H]1O
- (6S)-5-methyl-5,6,7,8-tetrahydrofolate (MNXM1363963; chebi:18608), C20H23N7O6, charge -2, SMILES CN1C2=C(N=C(N)NC2=O)NC[C@@H]1CNC1=CC=C(C(=O)N[C@@H](CCC(=O)[O-])C(=O)[O-])C=C1
- Corrinoid-Fe-S-proteins (MNXM506988; seedM:cpd26754)
EC numbers: 2.1.1.-

The same reaction in each source database:
- ModelSEED rxn20191 (METHCOCLTH-RXN.c): Tetrahydrofolate + Methylated-corrinoid-Fe-S-Proteins = 5-Methyltetrahydrofolate + Corrinoid-Fe-S-proteins
